Iminobenzyl antipsychotic
KEGG drug group DG01942

[Class]
* Neuropsychiatric agent
* DG03200  Antipsychotic agent

[Members]
* Mosapramine
* D08235  Mosapramine (INN)
* D01548  Mosapramine hydrochloride (JAN)  <JP>
* Clocapramine
* D07718  Clocapramine (INN)
* D02371  Clocapramine hydrochloride hydrate (JP19)  <JP>
* Carpipramine
* D07623  Carpipramine (INN)
* D01449  Carpipramine maleate (JAN)
* D02713  Carpipramine hydrochloride hydrate (JAN)
